Candidate Homo sapiens genes, from OCR of the figure and alias matching: CD36, FYN, NLRP3

Caption: Role of Fyn in misfolded α-synuclein (αSyn)-mediated NLRP3 inflammasome activation. Left panel: The typical activation mechanism of the NLRP3 inflammasome, wherein disparate priming and activating signals are required for NLRP3 inflammasome assembly. The priming signal activates the NFκB pathway, leading to the elevated expression of NLRP3 and pro-IL-1β. The activation signal causes the release of mitoROS, which triggers inflammasome assembly, leading to cleavage of pro-IL-1β to IL-1β, which gets secreted. Right panel: αSyn can prime the NLRP3 inflammasome via CD36-Fyn-PKCδ signaling, which is required for NFκB activation, and can activate the NLRP3 inflammasome upon its uptake mediated by CD36 and Fyn.
Paper: Fyn amplifies NLRP3 inflammasome signaling in Parkinson's disease. Nikhil Panicker, et al. Aging (Albany NY). 2019 Aug 31;11(16):5871-5873. PMC6738402, F1
Pathway figure: Role of Fyn in misfolded Alpha-synuclein (ASyn)-mediated NLRP3 inflammasome activation
